Peracetic Acid
Oncorhynchus mykiss, Comparative Toxicogenomics Database, MeSH D010463

Peracetic Acid results in increased expression of mRNA:
- C3-1, CBLN1, HAMP, IFNG1, IL10, IL1B, IL-8, SAA, TNFA (PMID 34435597)

Effects on cell and tissue processes:
- Peracetic Acid results in increased positive regulation of cytokine production involved in inflammatory response, in Animal Fins, Gills (PMID 34435597)
